Curated chemical-gene interactions, Comparative Toxicogenomics Database
Organism: organism not stated

The compound results in decreased activity of protein:
- PDE5A (PMID 29298510)

Interactions in context:
- [the compound results in decreased activity of PDE5A protein] which results in decreased degradation of Cyclic GMP (PMID 29298510)

Effects on cell and tissue processes:
- the compound results in increased negative regulation of cytosolic calcium ion concentration, in Penis, Muscle, Smooth, Vascular, Myocytes, Smooth Muscle, Cells, Cultured (PMID 29298510)

Compound: ginsenoside Rg5 (MeSH C572381)
